1,6-bis(cyclohexyloximinocarbonyl)hexane
Rattus norvegicus, Comparative Toxicogenomics Database, MeSH C036535

Effects on cell and tissue processes:
- [1,6-bis(cyclohexyloximinocarbonyl)hexane co-treated with Barium] inhibits the reaction [TRH protein results in increased monoatomic ion channel activity], in Paraventricular Hypothalamic Nucleus, Neurons (PMID 26470810)
- 1,6-bis(cyclohexyloximinocarbonyl)hexane inhibits the reaction [TRH protein results in increased monoatomic ion channel activity], in Paraventricular Hypothalamic Nucleus, Neurons (PMID 26470810)
